(R)-pantothenate biosynthesis in Synechococcus sp. (strain JA-2-3B'a(2-13)) (Cyanobacteria bacterium Yellowstone B-Prime)

Class: Cofactor biosynthesis

Sub-pathway: (R)-pantoate from 3-methyl-2-oxobutanoate
Step 1 of 2: 3-methyl-2-oxobutanoate hydroxymethyltransferase, gene panB (CYB_0701), UniProt Q2JNI1, EC 2.1.2.11
  (6R)-5,10-methylene-5,6,7,8-tetrahydrofolate + 3-methyl-2-oxobutanoate + H2O = 2-dehydropantoate + (6S)-5,6,7,8-tetrahydrofolate [RHEA:11824]
  Cofactors: Mg(2+)
  Location: Cytoplasm
  Function: Catalyzes the reversible reaction in which hydroxymethyl group from 5,10-methylenetetrahydrofolate is transferred onto alpha-ketoisovalerate to form ketopantoate.
  Evidence for the pathway: by sequence model

Sub-pathway: (R)-pantothenate from (R)-pantoate and beta-alanine
Step 1 of 1: Bifunctional pantoate ligase/cytidylate kinase, gene panC/cmk (CYB_2425), UniProt Q2JJ30, EC 6.3.2.1, 2.7.4.25
  (R)-pantoate + beta-alanine + ATP = (R)-pantothenate + AMP + diphosphate + H(+) [RHEA:10912]
  CMP + ATP = CDP + ADP [RHEA:11600]
  dCMP + ATP = dCDP + ADP [RHEA:25094]
  Location: Cytoplasm
  Evidence for the pathway: by sequence model
